Tyrosine metabolism
Source: KEGG, through Pathway Commons. Organism: Homo sapiens.
Linked maps: Citrate cycle (TCA cycle); Isoquinoline alkaloid biosynthesis; Phenylalanine, tyrosine and tryptophan biosynthesis; Phenylpropanoid biosynthesis
Genes (23): ALDH3A1, AOC2, AOC3, COMT, DBH, DCT, DDC, GOT1, GOT2, GSTZ1, HGD, HPD, IL4I1, MAOA, MAOB, METTL6, MIF, PNMT, TAT, TH, TPO, TYR, TYRP1
Small molecules (50): (3,4-dihydroxyphenyl)acetic acid; (4-hydroxy-3-methoxyphenyl)acetaldehyde; (4-hydroxyphenyl)acetaldehyde; (6R)-L-erythro-6,7-dihydrobiopterin; (R)-adrenaline; (R)-noradrenaline; 2-aminoacrylic acid; 2-hydroxy-3-(4-hydroxyphenyl)prop-2-enoic acid; 2-oxoglutaric acid; 3,3',5-triiodo-L-thyronine; 3,4-dihydroxymandelaldehyde; 3,4-dihydroxymandelic acid; 3,4-dihydroxyphenylacetaldehyde; 3,4-dihydroxyphenylethyleneglycol; 3,5-diiodo-L-tyrosine; 3-Methoxy-4-hydroxyphenylethyleneglycol; 3-iodo-L-tyrosine; 3-methoxy-4-hydroxyphenylglycolaldehyde; 3-methoxytyramine; 4-fumarylacetoacetic acid; 4-hydroxyphenylacetic acid; 4-hydroxyphenylpyruvic acid; 4-maleylacetoacetic acid; 5,6,7,8-Tetrahydro-biopterin; 5,6-dihydroxyindole; 5,6-dihydroxyindole-2-carboxylic acid; Dehydroascorbate; L-Metanephrine; L-Normetanephrine; L-ascorbic acid; L-dopa; L-dopachrome; L-dopaquinone; L-glutamic acid; L-thyroxine; L-tyrosine; N-methyltyramine; S-Adenosyl-L-methionine; S-adenosyl-L-homocysteine; ammonia; dopamine; homogentisic acid; homovanillic acid; hordenine; hydrogen peroxide; indole-5,6-quinone; indole-5,6-quinone-2-carboxylic acid; methylamine; tyramine; vanillylmandelic acid
The pairs below are inferred automatically from reactions and complexes. Any citations are for those, not for the pair itself.

Binary relations derived from the pathway's reactions:
ALDH3A1 catalyses a step that precedes the step catalysed by COMT [PMID 1847521, 2071588, 11306106].
AOC2 catalyses a step that precedes the step catalysed by ALDH3A1 [PMID 2071588, 3753983, 6422947, 8255365, 8920635, 9653080 and 8 more]; AOC3 [PMID 8920635, 9131641, 9653080, 11136547, 14715500, 15035803]; IL4I1, TAT; TPO [PMID 67547, 1722671, 17400359, 19588076].
AOC3 catalyses a step that precedes the step catalysed by ALDH3A1 [PMID 2071588, 3753983, 6422947, 8255365, 8920635, 9653080 and 10 more]; AOC2, IL4I1, MAOA, TAT; MAOB [PMID 8920635, 9653080, 10344773, 12072962, 15035803]; TPO [PMID 67547, 1722671, 8920635, 9653080, 17400359, 19588076].
COMT catalyses a step that precedes the step catalysed by ALDH3A1 [PMID 1847521, 6422947, 9732974]; AOC2, AOC3 [PMID 1847521, 8920635, 9653080, 10867119, 15035803]; MAOA [PMID 1847521, 3996536, 4398930, 7057187, 8515683, 8920635 and 8 more]; MAOB [PMID 1847521, 3996536, 8920635, 9653080, 10867119, 15035803 and 1 more]; METTL6, PNMT.
DBH catalyses a step that precedes the step catalysed by AOC2, AOC3, MAOB [PMID 8920635, 9653080, 15035803]; COMT [PMID 567644, 14416204, 17880176]; MAOA [PMID 567644, 8920635, 9653080, 11812236, 14416204, 15035803]; PNMT [PMID 567644, 11900856, 13863458, 14416204].
DCT catalyses a step that precedes the step catalysed by TYRP1 [PMID 1537333, 8048919, 8148378, 8306979, 9434945, 11171088 and 2 more].
DDC catalyses a step that precedes the step catalysed by AOC2, AOC3; COMT [PMID 1540578, 2590185, 4091266, 6693904, 7057187, 7082642 and 6 more]; DBH [PMID 567644, 4091266, 14416204]; MAOA [PMID 1540578, 2590185, 2764901, 4091266, 6408492, 8211186 and 3 more]; MAOB [PMID 4091266, 16402116].
GOT1 catalyses a step that precedes the step catalysed by GOT2 [PMID 7460273, 17442055, 21998747, 27827456]; HPD, IL4I1, MIF; TAT [PMID 6128088, 7460273, 7999802, 27827456].
GOT2 catalyses a step that precedes the step catalysed by GOT1 [PMID 7460273, 17442055, 21998747, 27827456]; HPD, IL4I1, MIF; TAT [PMID 754189, 1973834, 3346220, 6930651, 15189131, 15849464].
HGD catalyses a step that precedes the step catalysed by GSTZ1 [PMID 8782815, 9396740, 10373324, 10876237, 11327815, 12852784 and 4 more].
HPD catalyses a step that precedes the step catalysed by HGD [PMID 3037254, 5487549, 8782815, 9728330, 10876237, 10942115 and 8 more].
IL4I1 catalyses a step that precedes the step catalysed by AOC2, AOC3, GOT1, GOT2, MAOA, MAOB, MIF, TAT; HPD [PMID 17613, 873932]; TPO [PMID 67547, 1722671, 17356132].
MAOA catalyses a step that precedes the step catalysed by ALDH3A1 [PMID 2071588, 3753983, 4156831, 6422947, 8255365, 8920635 and 9 more]; AOC3 [PMID 8920635, 9131641, 9653080, 11136547, 11812236, 14715500 and 1 more]; IL4I1, TAT; TPO [PMID 3996536, 4156831, 11134050, 11812236].
MAOB catalyses a step that precedes the step catalysed by ALDH3A1 [PMID 2071588, 3753983, 4156831, 6422947, 8255365, 8920635 and 9 more]; AOC3 [PMID 8920635, 9131641, 9653080, 11136547, 14715500, 15035803 and 1 more]; IL4I1, TAT; TPO [PMID 3996536, 4156831, 11134050, 16402116].
METTL6 catalyses a step that precedes the step catalysed by COMT.
MIF catalyses a step that precedes the step catalysed by HPD, TAT.
PNMT catalyses a step that precedes the step catalysed by COMT [PMID 11900856, 13863458, 17880176].
TAT catalyses a step that precedes the step catalysed by AOC2, AOC3, DDC, IL4I1, MAOA, MAOB, MIF, TH, TPO, TYR; GOT1 [PMID 6128088, 7460273, 7999802, 27827456]; GOT2 [PMID 754189, 1973834, 3346220, 6930651, 15189131, 15849464]; HPD [PMID 3037254, 5487549, 6128088, 7999802, 9728330, 10942115 and 7 more].
TH catalyses a step that precedes the step catalysed by DDC [PMID 1540578, 2575455, 2590185, 4091266, 6127111, 8101641 and 2 more]; GOT1, GOT2, IL4I1, TAT; TYR [PMID 6127111, 12210722].
TYR catalyses a step that precedes the step catalysed by DDC [PMID 4091266].
5,6,7,8-Tetrahydro-biopterin is consumed under control of TH.
S-Adenosyl-L-methionine is consumed under control of COMT, METTL6, PNMT.
3,4-dihydroxyphenylethyleneglycol is consumed under control of COMT [PMID 11160877].
(4-hydroxyphenyl)acetaldehyde is consumed under control of ALDH3A1 [PMID 3753983].
tyramine is consumed under control of AOC2 [PMID 17400359, 19588076]; AOC3; MAOA [PMID 10647887, 21405131]; MAOB [PMID 4016087].
L-dopa is consumed under control of DDC.
3,5-diiodo-L-tyrosine is consumed under control of TPO.
L-dopachrome is consumed under control of DCT.
3-methoxytyramine is consumed under control of AOC2, AOC3, MAOB [PMID 10867119]; MAOA [PMID 4398930, 8515683, 10867119].
4-hydroxyphenylpyruvic acid is consumed under control of HPD, MIF.
hydrogen peroxide is consumed under control of TPO [PMID 67547, 1722671].
Each of S-adenosyl-L-homocysteine, vanillylmandelic acid is consumed under control of COMT.
N-methyltyramine is consumed under control of METTL6.
L-tyrosine is consumed under control of DDC, GOT1, IL4I1, TH; GOT2, TAT [PMID 1973834]; TYR [PMID 5294951].
Each of 4-hydroxyphenylacetic acid, 3-methoxy-4-hydroxyphenylglycolaldehyde, (3,4-dihydroxyphenyl)acetic acid is consumed under control of ALDH3A1.
dopamine is consumed under control of AOC2, AOC3, DBH; COMT [PMID 11160877]; MAOA [PMID 26721607]; MAOB [PMID 26721607, 30036687].
(R)-noradrenaline is consumed under control of AOC2, AOC3, MAOB, PNMT; COMT [PMID 11160877]; MAOA [PMID 10647887, 18361446, 21405131].
5,6-dihydroxyindole-2-carboxylic acid is consumed under control of TYRP1.
5,6-dihydroxyindole is consumed under control of TYR [PMID 1429711, 3089298, 7813420, 9758418, 16965273, 17083485 and 2 more].
3,4-dihydroxymandelic acid is consumed under control of ALDH3A1; COMT [PMID 11160877].
2-hydroxy-3-(4-hydroxyphenyl)prop-2-enoic acid is consumed under control of MIF.
3-iodo-L-tyrosine is consumed under control of TPO [PMID 67547].
3,4-dihydroxymandelaldehyde is consumed under control of ALDH3A1 [PMID 10424772, 12616643].
3,4-dihydroxyphenylacetaldehyde is consumed under control of ALDH3A1 [PMID 2071588, 11306106].
(4-hydroxy-3-methoxyphenyl)acetaldehyde is consumed under control of ALDH3A1 [PMID 6422947, 9732974].
(R)-adrenaline is consumed under control of COMT [PMID 10064789, 11160877].
L-ascorbic acid is consumed under control of DBH.
2-oxoglutaric acid is consumed under control of GOT1, GOT2, TAT.
homogentisic acid is consumed under control of HGD.
4-maleylacetoacetic acid is consumed under control of GSTZ1.
L-Metanephrine is consumed under control of AOC2, AOC3, MAOA, MAOB.
L-Normetanephrine is consumed under control of AOC2, AOC3, MAOA, MAOB [PMID 8920635, 9653080, 15035803].
5,6,7,8-Tetrahydro-biopterin is used to produce (6R)-L-erythro-6,7-dihydrobiopterin, L-dopa.
S-Adenosyl-L-methionine is used to produce (R)-adrenaline, 3-Methoxy-4-hydroxyphenylethyleneglycol, 3-methoxytyramine, L-Metanephrine, L-Normetanephrine, S-adenosyl-L-homocysteine, hordenine, vanillylmandelic acid.
3,4-dihydroxyphenylethyleneglycol is used to produce 3-Methoxy-4-hydroxyphenylethyleneglycol, S-adenosyl-L-homocysteine.
(4-hydroxyphenyl)acetaldehyde is used to produce 4-hydroxyphenylacetic acid.
tyramine is used to produce (4-hydroxyphenyl)acetaldehyde, ammonia, hydrogen peroxide [PMID 4016087, 17400359, 19588076].
L-dopa is used to produce dopamine.
Each of 3,5-diiodo-L-tyrosine, hydrogen peroxide is used to produce 2-aminoacrylic acid, 3,3',5-triiodo-L-thyronine, L-thyroxine [PMID 2997169, 3153466, 3475693].
L-dopachrome is used to produce 5,6-dihydroxyindole-2-carboxylic acid.
3-methoxytyramine is used to produce ammonia [PMID 4398930, 8515683]; hydrogen peroxide [PMID 4398930, 8515683, 10867119]; (4-hydroxy-3-methoxyphenyl)acetaldehyde [PMID 10867119].
4-hydroxyphenylpyruvic acid is used to produce 2-hydroxy-3-(4-hydroxyphenyl)prop-2-enoic acid, homogentisic acid.
Each of S-adenosyl-L-homocysteine, vanillylmandelic acid is used to produce 3,4-dihydroxymandelic acid, S-Adenosyl-L-methionine.
N-methyltyramine is used to produce S-adenosyl-L-homocysteine, hordenine.
L-tyrosine is used to produce (6R)-L-erythro-6,7-dihydrobiopterin, 4-hydroxyphenylpyruvic acid, L-dopaquinone, L-glutamic acid, ammonia, hydrogen peroxide, tyramine; L-dopa [PMID 5294951, 9920892, 10727395].
4-hydroxyphenylacetic acid is used to produce (4-hydroxyphenyl)acetaldehyde.
dopamine is used to produce (R)-noradrenaline, 3,4-dihydroxyphenylacetaldehyde, 3-methoxytyramine, Dehydroascorbate, S-adenosyl-L-homocysteine, ammonia, hydrogen peroxide.
(R)-noradrenaline is used to produce (R)-adrenaline, 3,4-dihydroxymandelaldehyde, L-Normetanephrine, S-adenosyl-L-homocysteine, ammonia, hydrogen peroxide.
5,6-dihydroxyindole-2-carboxylic acid is used to produce indole-5,6-quinone-2-carboxylic acid.
5,6-dihydroxyindole is used to produce indole-5,6-quinone.
3,4-dihydroxymandelic acid is used to produce S-adenosyl-L-homocysteine, vanillylmandelic acid; 3,4-dihydroxymandelaldehyde [PMID 3466164, 10424772, 11790142, 11958479, 12604221, 12616643].
2-hydroxy-3-(4-hydroxyphenyl)prop-2-enoic acid is used to produce 4-hydroxyphenylpyruvic acid.
3-iodo-L-tyrosine is used to produce 2-aminoacrylic acid, 3,3',5-triiodo-L-thyronine [PMID 2997169, 3153466, 3475693].
3,4-dihydroxymandelaldehyde is used to produce 3,4-dihydroxymandelic acid [PMID 3466164, 10424772, 11790142, 11958479, 12604221, 12616643].
3-methoxy-4-hydroxyphenylglycolaldehyde is used to produce vanillylmandelic acid.
3,4-dihydroxyphenylacetaldehyde is used to produce (3,4-dihydroxyphenyl)acetic acid.
(4-hydroxy-3-methoxyphenyl)acetaldehyde is used to produce homovanillic acid [PMID 1898068, 6422947, 9732974, 17379813, 18621017].
(R)-adrenaline is used to produce L-Metanephrine, S-adenosyl-L-homocysteine.
L-ascorbic acid is used to produce (R)-noradrenaline, Dehydroascorbate.
2-oxoglutaric acid is used to produce 4-hydroxyphenylpyruvic acid, L-glutamic acid.
(3,4-dihydroxyphenyl)acetic acid is used to produce 3,4-dihydroxyphenylacetaldehyde.
homogentisic acid is used to produce 4-maleylacetoacetic acid.
4-maleylacetoacetic acid is used to produce 4-fumarylacetoacetic acid.
L-Metanephrine is used to produce 3-methoxy-4-hydroxyphenylglycolaldehyde, hydrogen peroxide, methylamine.
L-Normetanephrine is used to produce ammonia; 3-methoxy-4-hydroxyphenylglycolaldehyde, hydrogen peroxide [PMID 8920635, 9653080, 15035803].
ALDH3A1 controls production of (4-hydroxyphenyl)acetaldehyde [PMID 3753983]; (3,4-dihydroxyphenyl)acetic acid, 3,4-dihydroxymandelaldehyde, 4-hydroxyphenylacetic acid, vanillylmandelic acid; 3,4-dihydroxymandelic acid [PMID 10424772, 12616643]; 3,4-dihydroxyphenylacetaldehyde [PMID 2071588, 11306106]; homovanillic acid [PMID 6422947, 9732974].
AOC2 controls production of (4-hydroxyphenyl)acetaldehyde [PMID 8255365, 11336106, 14697899, 17400359, 19588076]; ammonia [PMID 17400359, 19588076]; hydrogen peroxide [PMID 4156831, 8255365, 8920635, 9653080, 9924972, 10389141 and 7 more]; methylamine; 3,4-dihydroxymandelaldehyde, 3,4-dihydroxyphenylacetaldehyde, 3-methoxy-4-hydroxyphenylglycolaldehyde [PMID 8920635, 9653080, 15035803]; (4-hydroxy-3-methoxyphenyl)acetaldehyde [PMID 10867119].
AOC3 controls production of (4-hydroxyphenyl)acetaldehyde [PMID 8255365, 11336106, 14697899]; ammonia [PMID 9653080, 16081681, 17400359, 19588076]; hydrogen peroxide [PMID 2051998, 3111885, 4156831, 7040832, 8255365, 8920635 and 19 more]; methylamine; 3,4-dihydroxymandelaldehyde, 3,4-dihydroxyphenylacetaldehyde, 3-methoxy-4-hydroxyphenylglycolaldehyde [PMID 8920635, 9653080, 15035803]; (4-hydroxy-3-methoxyphenyl)acetaldehyde [PMID 10867119].
COMT controls production of 3,4-dihydroxymandelic acid, 3-Methoxy-4-hydroxyphenylethyleneglycol, L-Metanephrine, L-Normetanephrine, S-Adenosyl-L-methionine, vanillylmandelic acid; 3-methoxytyramine [PMID 1847521, 7057187, 10581325, 18794526, 18953341, 20976142]; S-adenosyl-L-homocysteine [PMID 1847521].
DBH controls production of (R)-noradrenaline, Dehydroascorbate.
DCT controls production of 5,6-dihydroxyindole-2-carboxylic acid.
DDC controls production of dopamine, tyramine.
Each of GOT1, GOT2 controls production of 4-hydroxyphenylpyruvic acid, L-glutamic acid.
GSTZ1 controls production of 4-fumarylacetoacetic acid.
HGD controls production of 4-maleylacetoacetic acid.
HPD controls production of homogentisic acid.
IL4I1 controls production of 4-hydroxyphenylpyruvic acid; ammonia, hydrogen peroxide [PMID 17356132].
MAOA controls production of (4-hydroxyphenyl)acetaldehyde [PMID 8255365, 11336106, 14697899]; ammonia [PMID 4398930, 6408492, 8211186, 8515683]; hydrogen peroxide [PMID 2764901, 3996536, 4156831, 4398930, 6408492, 8211186 and 12 more]; methylamine; 3,4-dihydroxymandelaldehyde [PMID 8211186, 8920635, 9653080, 15035803]; 3-methoxy-4-hydroxyphenylglycolaldehyde [PMID 3996536, 8920635, 9653080, 15035803]; 3,4-dihydroxyphenylacetaldehyde [PMID 8920635, 9653080, 11812236, 15035803]; (4-hydroxy-3-methoxyphenyl)acetaldehyde [PMID 10867119].
MAOB controls production of (4-hydroxyphenyl)acetaldehyde [PMID 4016087, 8255365, 11336106, 14697899]; ammonia [PMID 4016087, 6788990]; hydrogen peroxide [PMID 3996536, 4016087, 4156831, 6788990, 8255365, 8920635 and 9 more]; methylamine; 3,4-dihydroxymandelaldehyde [PMID 8920635, 9653080, 15035803]; 3-methoxy-4-hydroxyphenylglycolaldehyde [PMID 3996536, 8920635, 9653080, 15035803]; 3,4-dihydroxyphenylacetaldehyde [PMID 8920635, 9653080, 15035803, 16402116]; (4-hydroxy-3-methoxyphenyl)acetaldehyde [PMID 10867119].
METTL6 controls production of S-adenosyl-L-homocysteine, hordenine.
MIF controls production of 2-hydroxy-3-(4-hydroxyphenyl)prop-2-enoic acid, 4-hydroxyphenylpyruvic acid.
PNMT controls production of (R)-adrenaline, S-adenosyl-L-homocysteine.
TAT controls production of 4-hydroxyphenylpyruvic acid, L-glutamic acid, ammonia, hydrogen peroxide.
TH controls production of (6R)-L-erythro-6,7-dihydrobiopterin, L-dopa.
TPO controls production of 2-aminoacrylic acid, 3,3',5-triiodo-L-thyronine; L-thyroxine [PMID 67547].
TYR controls production of L-dopa [PMID 5294951]; L-dopaquinone [PMID 4853153, 5294951, 6766744, 9770375, 11812790, 12028586 and 4 more]; indole-5,6-quinone.
TYRP1 controls production of indole-5,6-quinone-2-carboxylic acid [PMID 11171088, 16704458, 25093188].
5,6,7,8-Tetrahydro-biopterin reacts with L-tyrosine.
S-Adenosyl-L-methionine reacts with (R)-adrenaline, (R)-noradrenaline, 3,4-dihydroxymandelic acid, 3,4-dihydroxyphenylethyleneglycol, N-methyltyramine, dopamine.
3,5-diiodo-L-tyrosine reacts with 3-iodo-L-tyrosine, hydrogen peroxide [PMID 2997169, 3153466, 3475693].
hydrogen peroxide reacts with 3-iodo-L-tyrosine [PMID 2997169, 3153466, 3475693].
S-adenosyl-L-homocysteine reacts with vanillylmandelic acid.
L-tyrosine reacts with 2-oxoglutaric acid.
dopamine reacts with L-ascorbic acid.